PdxW regulon
Dyadobacter fermentans DSM 18053, RegPrecise 3

Biological process: Pyridoxine/pyridoxal homeostasis
Effector: Pyridoxal-5-phosphate
Regulator family: GntR/MocR
Regulator locus tag: Dfer_1191
Regulog: PdxW - Sphingobacteria
Regulator type: Transcription factor
Size: 1 genes in 1 operons
Method: comparative genomics reconstruction; positions are relative to the first gene's start codon

Regulated operons:
- pdxO. Site: AATTGGACCAC-(12)-TATTGGATTAA-(4)-CTGAGCCAATT at -78 (score 12.5). Genes: pdxO (Dfer_1192): Pyridoxamine 5'-phosphate oxidase-related, FMN-binding.
